Pathway figure: Schematic representation of APP processing and role of its products in AD pathology
Paper: Lipid Rafts and Alzheimer’s Disease: Protein-Lipid Interactions and Perturbation of Signaling. David A. Hicks, et al. Front Physiol. 2012;3:189. PMC3381238, Figure 1
Automatic matches of the figure's words to Homo sapiens gene names (unchecked): APP, MED12, ACHE

Caption: Schematic representation of APP processing and role of its products in AD pathology. The proteolytic processing of the large, transmembrane, amyloid precursor protein (APP) occurs in two distinct amyloidogenic and non-amyloidogenic pathways. The amyloidogenic pathway involves the sequential cleavage of APP by an aspartic proteinase, β-secretase, which releases a soluble ectodomain (sAPPβ) and the C-terminal fragment CTF99. This, in turn, is cleaved by another aspartic proteinase, γ-secretase, generating the transcriptional regulator APP intracellular domain (AICD), and releasing the 39–42 amino acid amyloid-β peptide (Aβ). Due to its very high ability to aggregation, Aβ forms dimers, trimers, and higher level oligomers which are toxic to cells and cause neuronal death. Formation of amyloid plaques from Aβ aggregates in complex with other proteins is a hallmark of AD but is considered as a scavenging process. In the non-amyloidogenic pathway APP molecules are cleaved at the α-secretase site within the Aβ-domain releasing a soluble ectodomain sAPPα and the C-terminal fragment CTF83. Proteolytic cleavage of CTF83 by γ-secretase releases AICD and p3 fragment whose functions are still unknown. The AICD fragment produced in the amyloidogenic pathway binds to a stabilizing factor Fe65 and in a complex with other factors (the histone acetyl transferase, Tip60, and a Mediator complex subunit Med12) can act as transcription factor regulating expression of a variety of genes, including an Aβ-degrading enzyme neprilysin. This process was found to be specific to the neuronal APP695 isoform. AICD produced in the non-amyloidogenic pathway and from other APP isoforms (APP751 and APP770) is most likely to be degraded (e.g., by some intracellular proteases, e.g., insulin-degrading enzyme). Soluble APP ectodomains, sAPPα, and sAPPβ, have been shown to have neuroprotective properties.
